# CSRNP1
Organism: Homo sapiens
Identifier: Q96S65
Protein name: Cysteine/serine-rich nuclear protein 1

Regulation collected from pathway and interaction resources:
1. MYC (Myc proto-oncogene protein) inhibits CSRNP1 [SPIKE; PMID 17093053]
2. AR (Androgen receptor) regulates transcription of CSRNP1 [HTRIdb; PMID 20610535]
3. Binding partners, no direction known: MCRS1 [HINT, HuRI, IntAct; PMID 33961781, 32296183]; PPP1CA [HINT, HuRI, IntAct, Lit-BM-17; PMID 22321011, 33961781, 25416956, 32296183, 26186194]; PPP1CB [HINT, HuRI, IntAct; PMID 33961781, 32296183]; PPP1CC [HINT, IntAct, Lit-BM-17; PMID 21382349, 23080069, 33961781, 25416956]

Intercellular roles and location: intracellular